Pathway figure: Progress and perspectives on BMP9-ID1 activation of HIF-1A and VEGFA to promote angiogenesis in hepatic alveolar echinococcosis
Paper: Progress and perspectives on BMP9-ID1 activation of HIF-1α and VEGFA to promote angiogenesis in hepatic alveolar echinococcosis. Fei Ke, et al. Front Oncol. 2024;14(NA). PMC11604586, F1
Candidate Homo sapiens genes, from OCR of the figure and alias matching: ID1, VEGFA, MTOR, HDAC7

Caption: Mechanism of BMP9 and ID1 signaling on HIF-1α/VEGFA/VEGFR2 signaling pathway
